Regulon: YwrC regulon
Species: Bacillus licheniformis DSM 13
Database: RegPrecise 3
Biological process: Metal homeostasis
Regulator family: AsnC
Regulator locus tag: BLi03851
Regulog: YwrC - Bacillales
Regulator type: Transcription factor
Size: 3 genes in 1 operons
Method: comparative genomics reconstruction; positions are relative to the first gene's start codon

Regulated operons:
Operon ywrC-ywrB-ywrA
  Site: ATTCATATCGAAA at -108 (score 5.5)
  ywrC (BLi03851): Transcriptional regulator, AsnC family
  ywrB (BLi03852): Chromate transporter family protein
  ywrA (BLi03853): Chromate transporter family protein
